HDAC3: innate immunity interactions
Curated in InnateDB. Organism: Homo sapiens.

- Complex of 3 interactors (physical association). affinity chromatography technology, kidney cell line, PMID 12150997
- Complex of 3 interactors (physical association). anti bait coimmunoprecipitation, plasmacytoid dendritic cell, PMID 27630164
- Complex of 3 interactors (transcriptional regulation). chromatin immunoprecipitation assays, epithelial cell, prostate adenocarcinoma cell, PMID 17015477
- Complex of 4 interactors (physical association; IL16 dna). anti bait coimmunoprecipitation, T cell, PMID 18097041
- Complex of 5 interactors (physical association; IL16 dna). chromatin immunoprecipitation assays, T cell, PMID 18097041
- Complex of 7 interactors (physical association). affinity chromatography technology, monocyte, peripheral blood mononuclear cell, PMID 21220691
- GATA3 interacts with HDAC3 (physical association). affinity chromatography technology, PMID 17075044; coimmunoprecipitation, T cell, T-lymphocyte cell line, PMID 17075044
- HDAC3 interacts with FUT7 (physical association; FUT7 dna). chromatin immunoprecipitation assay, T cell, T-lymphocyte cell line, PMID 17075044
- HDAC3 interacts with IL8 (physical association; IL8 dna). chromatin immunoprecipitation assay, astrocyte, astrocytoma cell line, PMID 27913583
- HDAC3 interacts with IRF7 (physical association; IRF7 dna). chromatin immunoprecipitation assay, plasmacytoid dendritic cell, peripheral blood, PMID 27630164
- HDAC3 interacts with SKI (physical association). tandem affinity purification, epithelial cell, cervical cancer cell line, PMID 19032343; anti tag coimmunoprecipitation, epithelial cell, cervical cancer cell line, PMID 19032343; affinity chromatography technology, PMID 16987993; affinity chromatography technology, PMID 19032343; affinity chromatography technology, PMID 19341714; affinity chromatography technology, PMID 17621263
- HDAC3 physically interacts with BIRC3 (physical interaction; BIRC3 dna). chromatin immunoprecipitation assays, epithelial cell, prostate cancer cell line, PMID 15494311; cross-linking study, PMID 15494311
- HDAC3 physically interacts with EMD (physical interaction). anti tag coimmunoprecipitation, epithelial cell, cervical cell line, PMID 17620012
- HDAC3 physically interacts with PPARG (physical interaction). coimmunoprecipitation, epithelial cell, prostate adenocarcinoma cell, PMID 17015477; pull down, PMID 12943985; pull down, PMID 12479814
- HDAC3 physically interacts with STAT1 (physical interaction). coimmunoprecipitation, melanoma cell line, PMID 16481475
- HDAC3 physically interacts with TAB2 (physical interaction). gst pull down, PMID 12150997; pull down, PMID 12150997
- HIF1A interacts with HDAC3 (physical association). anti tag coimmunoprecipitation, epithelial cell, embryonic kidney cell line, PMID 17273746; affinity chromatography technology, PMID 17273746
- IGHE interacts with HDAC3 (physical association; IGHE dna). chromatin immunoprecipitation assay, B cell, peripheral blood mononuclear cell, PMID 20926124
- IL16 interacts with HDAC3 (physical association; IL16 dna). pull down, T cell, PMID 18097041; affinity chromatography technology, PMID 18097041
- IL8 physically interacts with HDAC3 (physical interaction; IL8 dna). chromatin immunoprecipitation assays, epithelial cell, prostate cancer cell line, PMID 15494311; cross-linking study, PMID 15494311
- MYC interacts with HDAC3 (physical association). affinity chromatography technology, PMID 18483244; affinity chromatography technology, PMID 22002311; anti bait coimmunoprecipitation, plasmacytoid dendritic cell, PMID 27630164
- PPARG interacts with HDAC3 (physical association; PPARG dna). chromatin immunoprecipitation assay, hepatocyte, hepatoma cell line, PMID 18619497
- SMAD7 interacts with HDAC3 (physical association; SMAD7 dna). chromatin immunoprecipitation assay, epithelial cell, cervical cancer cell line, PMID 19032343